prostaglandin I3 (cpd48097) in ModelSEED biochemistry

formula C20H29O5, charge -1, mass 349.446; SMILES CC/C=C\C[C@H](O)/C=C/[C@@H]1[C@H]2C/C(=C/CCCC(=O)[O-])O[C@H]2C[C@H]1O; InChIKey NCYSTSFUYSFMEO-OBLTVXDOSA-M

Synonyms: (5Z)-5-[(3aR,4R,5R,6aS)-5-hydroxy-4-[(1E,3S,5Z)-3-hydroxyocta-1,5-dienyl]-3,3a,4,5,6,6a-hexahydrocyclopenta[b]uran-2-ylidene]pentanoate; PGI3

MetaCyc CPD-26011

Formed in:
- prostaglandin H3 => prostaglandin I3 (rxn58197)
- delta17-6-oxo-prostaglandin F1alpha => H2O + prostaglandin I3 (rxn59626)